One subsystem of iECO26_1355, a genome-scale metabolic model of Escherichia coli O26:H11 str. 11368: 1 reaction and 3 genes.

1. Urease, EC 3.5.1.5
   H2O + 2 H+ + Urea => CO2 + 2 Ammonium  (cytosol)
   Genes: ECO26_1281 and ECO26_1282 and ECO26_1280

Genes: ECO26_1281, ECO26_1282, ECO26_1280

Subsystem: Urea Cycle